VCX: pathway-derived functional interactions
Reactome functional interaction network. Organism: Homo sapiens.

- VCX is acted on by [expression control] FOXA1, FOXA2.